microRNA: mmu-miR-96-5p
Species: Mus musculus
Database: miRTarBase
Content: experimentally tested microRNA to target interactions; genes are those of the organism named

Repressed targets with strong evidence (5):
- Akt1s1 (AKT1 substrate 1): Western blot, Luciferase reporter assay, Immunohistochemistry (site TGCCAA); PMID 25531317
- Clic5 (chloride intracellular channel 5): Immunoblot, Luciferase reporter assay, qRT-PCR (site AGCAAUAUUGAUGCCAAA); PMID 22889583
- Gstm1 (glutathione S-transferase, mu 1): Microarray, Quantitative proteomic approach, Western blot; PMID 19878148
- Insig2 (insulin induced gene 2): ChIP-seq, Luciferase reporter assay, qRT-PCR (site UAUCACAAUGUCAAUGUGCCAAA); PMID 23823476
- Sdc2 (syndecan 2): Luciferase reporter assay; PMID 28045967

Weak evidence from HITS-CLIP, PMID 21258322 (3):
- Phc3 (polyhomeotic 3)
- Slc14a2 (solute carrier family 14 (urea transporter), member 2)
- Zfp287 (zinc finger protein 287)

Weak evidence from HITS-CLIP, PMID 23142080 (8):
Bicd1, Chst1, Fndc3b, Foxq1, Gabra1, Ikzf1, Jkamp, Srrm1

Weak evidence from HITS-CLIP, PMID 25083871 (3):
Ash1l, Gca, Cpd
